NDUFB8 (NADH dehydrogenase (ubiquinone) 1 beta subcomplex, 8, 19kDa)
Signalling relations curated in SPIKE. Organism: Homo sapiens.

- Member of: HP subcomplex (complex)
- Interacts with: PFN2 (IP) [PMID 16169070]; PIM2 (IP) [PMID 16169070, 16713569]; EIF2B3 (IP) [PMID 16169070]